Characters of Non-Coding RNAs and Their Biological Roles in Plant Development and Abiotic Stress Response
The Characters of Non-Coding RNAs and Their Biological Roles in Plant Development and Abiotic Stress Response. Xu Ma, et al. Int J Mol Sci. 2022 Apr;23(8):4124. PMC9032736, F7

Pathway of miRNAs involved in salinity stress response. MiR156-SPL13, miR160-ARF18, miR164-NAC070, miR169-NFYA3, and miR414c-FSD1 modules regulate plant salinity stress tolerance. MiR393 and miR396c can positively or negatively regulate salinity stress response of plant through different pathways.
